MNXR130369: putrescine carbamoyltransferase

Reaction: spermidine + carbamoyl phosphate = N-Carbamoylspermidine + 3 H(+) + phosphate
Mass and charge balanced.
Compounds:
- spermidine (MNXM124; chebi:57834), C7H22N3, charge 3, SMILES [NH3+]CCCC[NH2+]CCC[NH3+]
- carbamoyl phosphate (MNXM138; chebi:58228), CH2NO5P, charge -2, SMILES [H]N([H])C(=O)OP(=O)([O-])[O-]
- N-Carbamoylspermidine (MNXM168526; sabiorkM:26339), C8H20N4O, charge 0, SMILES N=C(O)NCCCCNCCCN
- H(+) (MNXM1; mnx:PROTON), H, charge 1, SMILES [H+]
- phosphate (MNXM9; chebi:43474), HO4P, charge -2, SMILES [H]OP(=O)([O-])[O-]
EC numbers: 2.1.3.6 (putrescine carbamoyltransferase)

The same reaction in each source database:
- SABIO-RK 11271: Carbamoyl phosphate + Spermidine = Phosphate + N-Carbamoylspermidine
